Organism: Homo sapiens
Location: Membrane; Multi-pass membrane protein (Probable)
General function: Involved in neurotransmitter:sodium symporter activity
Specific function: Functions as a sodium and chloride-dependent neutral amino acid transporter (By similarity).
Domains: SNF (PF00209)

Associated metabolites
Sodium

Gene Ontology
Biological process: amino acid transport; response to osmotic stress; transmembrane transport
Cellular component: plasma membrane; integral to plasma membrane
Component: cell part; integral to plasma membrane; integral to membrane; intrinsic to membrane; membrane part; membrane
Function: neurotransmitter:sodium symporter activity; neurotransmitter transporter activity; transmembrane transporter activity; transporter activity
Molecular function: neurotransmitter:sodium symporter activity
Process: neurotransmitter transport; transport; establishment of localization

References
PMID 14702039, PMID 15489334, PMID 15286787, PMID 16340170

Protein: Sodium-dependent neutral amino acid transporter B(0)AT3 (gene SLC6A18, UniProt Q96N87, HMDBP09076, locus 5p15.33); also called Sodium- and chloride-dependent transporter XTRP2, Solute carrier family 6 member 18, System B(0) neutral amino acid transporter AT3